Caption: MCTs mediate the lactate exchanges between glia and neurons in the brain. Astrocyte, oligodendrocytes, and microglia are highly glycolytic cells that take up circulating glucose through glucose transporters (GLUTs; GLUT1 for astrocytes and oligodendrocytes, and GLUT1 and GLUT5 for microglia). GLUT3 facilitates neuronal uptake of glucose. The glucose is metabolized to pyruvate using glycolysis, and pyruvate to lactate using a glycolytic enzyme lactate dehydrogenase (LDH). Although unknown for microglia, astrocyte and oligodendrocyte-derived intracellular lactate is transported to neurons through a pathway involving monocarboxylic acid transporters, MCT1/4 and MCT2, as depicted in figure. Gly, glycolysis; TCA, tricarboxylic acid.
Paper: Lactate Transporters Mediate Glia-Neuron Metabolic Crosstalk in Homeostasis and Disease. Mithilesh Kumar Jha, et al. Front Cell Neurosci. 2020;14:589582. PMC7550678, FIGURE 2
Pathway figure: MCTs mediate the lactate exchanges between glia and neurons in the brain
